Organism: Saccharomyces cerevisiae S288C
Source: Gene Ontology annotations (SGD)

Targets (1):
- PDA1 (S000000980), pyruvate dehydrogenase (acetyl-transferring) subunit E1 alpha: target of [pyruvate dehydrogenase (acetyl-transferring)]-phosphatase activity, mutant phenotype, PMID 18180296

Protein: PTC5
Regulator gene: S000005616, type 2C protein phosphatase PTC5
